Affected folate transporter leads to decreased folate uptake
Key event relationship 2696, AOP-Wiki
Upstream event: Affected folate transporter
Downstream event: decreased folate uptake

Part of:
- Ceramide synthase inhibition leading to neural tube defects (AOP 449)